Class: enzyme

Members:
- 8-oxoguanine DNA glycosylase: OGG1 (8-oxoguanine DNA glycosylase)

Target family: DNA glycosylases